5-Chloro-L-tryptophan
KEGG compound C21865

Properties:
- Formula: C11H11ClN2O2
- Exact mass: 238.0509
- Mol weight: 238.67

Reactions:
- L-Tryptophan + FADH2 + Cl- + Oxygen + H+ <=> 5-Chloro-L-tryptophan + FAD + 2 H2O (R12031, EC 1.14.19.58)

Cross-references:
- PDB-CCD: 5CW[PDBj]
